Reaction: Acetyl-CoA + Peptide <-> Coenzyme A + Nalpha-Acetylpeptide (SABIO-RK)

Homo sapiens: N-terminal amino-acid Nalpha-acetyltransferase NatA (EC 2.3.1.255), NAA10 (P41227), NAA15 (Q9BXJ9). Source: Structure of Human NatA and Its Regulation by the Huntingtin Interacting Protein HYPK (PMID 29754825).
  - Acetyl-CoA + Peptide => Coenzyme A + Nalpha-Acetylpeptide; rate law Michaelis-Menten; recombinant; 25 °C; kcat/Km(Acetyl-CoA) 9.167e+04 ± 1.433e+04 M^-1 s^-1, concentration(Peptide) 0.00035 M, concentration(unknown compound) 1e-08 M, Km(Acetyl-CoA) 2.7e-05 ± 3.9e-06 M, kcat 2.5 ± 0.1483 s^-1, concentration(Acetyl-CoA) 7.3e-07 to 9.4e-05 M
  - Peptide + Acetyl-CoA => Nalpha-Acetylpeptide + Coenzyme A; rate law Michaelis-Menten; recombinant; 25 °C; concentration(unknown compound) 1e-08 M, concentration(Acetyl-CoA) 0.0001 M, concentration(Peptide) 3.9e-06 to 0.00025 M, kcat 3.333 ± 0.135 s^-1, Km(Peptide) 3e-05 ± 3.6e-06 M, kcat/Km(Peptide) 1.133e+05 ± 1.5e+04 M^-1 s^-1
  - Peptide + Acetyl-CoA => Nalpha-Acetylpeptide + Coenzyme A; inhibited by HYPK peptide; rate law Partial noncompetitive inhibition; recombinant; 25 °C; concentration(unknown compound) 1e-08 M, concentration(Peptide) 5e-05 M, Ki(HYPK peptide) 7e-10 ± 3e-10 M, concentration(HYPK peptide) 0 to 4e-08 M, IC50(HYPK peptide) 0.00042 ± 2.4e-05 M, concentration(Acetyl-CoA) 5e-05 M
Homo sapiens: N-terminal amino-acid Nalpha-acetyltransferase NatA (EC 2.3.1.255), NAA10 (P41227), NAA15 (Q9BXJ9), HYPK (Q9NX55). Source: Structure of Human NatA and Its Regulation by the Huntingtin Interacting Protein HYPK (PMID 29754825).
  - Acetyl-CoA + Peptide => Nalpha-Acetylpeptide + Coenzyme A; rate law Michaelis-Menten; recombinant; 25 °C; kcat 0.1667 ± 0.0065 s^-1, Km(Acetyl-CoA) 1.7e-06 ± 3.1e-07 M, concentration(unknown compound) 1e-08 M, kcat/Km(Acetyl-CoA) 1.017e+05 ± 1.833e+04 M^-1 s^-1, concentration(Acetyl-CoA) 7.3e-07 to 9.4e-05 M, concentration(Peptide) 0.00035 M
  - Acetyl-CoA + Peptide => Nalpha-Acetylpeptide + Coenzyme A; rate law Michaelis-Menten; recombinant; 25 °C; kcat 0.2667 ± 0.02667 s^-1, concentration(Peptide) 3.9e-06 to 0.00025 M, kcat/Km(Peptide) 8667 ± 1667 M^-1 s^-1, concentration(Acetyl-CoA) 0.0001 M, Km(Peptide) 3.1e-05 ± 9.5e-06 M, concentration(unknown compound) 1e-08 M